MNXR105661: Y+LAT2 Utilized transport

Reaction: Na(+) [side 1] + L-glutamine [side 2] + L-methionine [side 1] = Na(+) [side 2] + L-glutamine [side 1] + L-methionine [side 2]
Mass and charge balanced. Transport between compartments.
Compounds:
- Na(+) (MNXM27; chebi:29101), Na, charge 1, SMILES [Na+]
- L-glutamine (MNXM37; chebi:58359), C5H10N2O3, charge 0, SMILES NC(=O)CC[C@H]([NH3+])C(=O)[O-]
- L-methionine (MNXM738804; chebi:57844), C5H11NO2S, charge 0, SMILES CSCC[C@H]([NH3+])C(=O)[O-]

The same reaction in each source database:
- BiGG r1734 (Y+LAT2 Utilized transport): L-Methionine [cytosol] + Sodium [cytosol] + L-Glutamine [extracellular] = L-Glutamine [cytosol] + L-Methionine [extracellular] + Sodium [extracellular]
- Rhea 70875: L-glutamine(in) + L-methionine(out) + Na(+)(out) = L-glutamine(out) + L-methionine(in) + Na(+)(in)
- VMH r1734: Sodium [extracellular] + L-glutamine [cytosol] + L-methionine [extracellular] => Sodium [cytosol] + L-glutamine [extracellular] + L-methionine [cytosol]
